Enzyme: Transferred to 3.4.19.1
EC 3.4.14.3
Class: Hydrolases > Acting on peptide bonds (peptidases) > Dipeptidyl-peptidases and tripeptidyl-peptidases

Comment:
* Transferred entry: acylamino-acid-releasing enzyme. Now EC 3.4.19.1, acylaminoacyl-peptidase

History:
* EC 3.4.14.3 created 1978, deleted 1981
